MNXR151566: Precorrin-8X methylmutase

Reaction: precorrin-8X (MNXM728587) = Cobyrinate (MNXM741357)
Not balanced or not checked.
EC numbers: 5.4.99.60 (cobalt-precorrin-8 methylmutase)

The same reaction in each source database:
- BiGG CPC8MM (Precorrin-8X methylmutase): Cobyrinate = Cobalt-precorrin 8
